MNXR180219: L-lactate dehydrogenase

Reaction: NADH (MNXM10) + H(+) (MNXM1) + pyruvate (MNXM23) = lactate (MNXM733758) + NAD(+) (MNXM8)
Mass and charge balanced.
Compounds:
- NADH (MNXM10; chebi:57945), C21H27N7O14P2, charge -2, SMILES NC(=O)C1=CN([C@@H]2O[C@H](COP(=O)([O-])OP(=O)([O-])OC[C@H]3O[C@@H](N4C=NC5=C4N=CN=C5N)[C@H](O)[C@@H]3O)[C@@H](O)[C@H]2O)C=CC1
- H(+) (MNXM1; mnx:PROTON), H, charge 1, SMILES [H+]
- pyruvate (MNXM23; chebi:15361), C3H3O3, charge -1, SMILES CC(=O)C(=O)[O-]
- lactate (MNXM733758; chebi:24996), C3H5O3, charge -1, SMILES CC(O)C(=O)[O-]
- NAD(+) (MNXM8; chebi:57540), C21H26N7O14P2, charge -1, SMILES NC(=O)C1=CC=C[N+]([C@@H]2O[C@H](COP(=O)([O-])OP(=O)([O-])OC[C@H]3O[C@@H](N4C=NC5=C4N=CN=C5N)[C@H](O)[C@@H]3O)[C@@H](O)[C@H]2O)=C1
EC numbers: 1.1.1.27 (L-lactate dehydrogenase)

The same reaction in each source database:
- ModelSEED rxn32805 (L-lactate dehydrogenase; rxn430_c): NAD + Lactate = NADH + Pyruvate + H+
